ASB6 (Homo sapiens): relations recorded in Comparative Toxicogenomics Database

ASB6 is affected by (-)-epigallocatechin 3-gallate [PMID 22079256]; 2-methylcholine [PMID 21179406]; aristolochic acid A [PMID 33212167]; diazinon [PMID 22964155]; doxorubicin [PMID 29803840]; methotrexate [PMID 24449571]; phenylmercury acetate [PMID 27188386]; potassium chromate [PMID 22079256]; quercitrin [PMID 25193878]; valproic acid [PMID 29154799].